Relations of Homo sapiens BLOC1S4 in Comparative Toxicogenomics Database, through Pathway Commons

BLOC1S4 is affected by Lactic Acid [PMID 30851411]; benzo[a]pyrene [PMID 27901495]; cadmium atom [PMID 35301059]; copper(II) sulfate [PMID 19549813]; cyclosporin A [PMID 25562108]; diethylstilbestrol [PMID 36621641]; methotrexate [PMID 24449571]; methyl methanesulfonate [PMID 23649840]; methylmercury chloride [PMID 28001369]; sodium arsenite [PMID 28589171]; urethane [PMID 28818685]; valproic acid [PMID 23179753].